cholesterol biosynthesis III (via desmosterol) (MetaCyc pathway; reactions matched in BKMS-react)

- cholestenol DELTA-isomerase (EC 5.3.3.5) [Homo sapiens EBP; Mus musculus Ebp; Arabidopsis thaliana At1g20050]: 5alpha-cholesta-8,24-dien-3beta-ol = 5alpha-cholesta-7,24-dien-3beta-ol
   note: natural substrates
   ids: KEGG R04804; MetaCyc RXN66-320; SABIO-RK 4455; BRENDA BS399747
- DELTA7-sterol 5(6)-desaturase (EC 1.14.19.20) [Homo sapiens SC5D; Mus musculus Sc5d; Saccharomyces cerevisiae S288C ERG3; Arabidopsis thaliana STE1, HDF7]: 5alpha-cholesta-7,24-dien-3beta-ol + ferrocytochrome b5 + dioxygen + H+ = 7-dehydrodesmosterol + ferricytochrome b5 + H2O
   note: natural substrates, protein
   ids: MetaCyc RXN-11887
- 7-dehydrocholesterol reductase (EC 1.3.1.21) [Homo sapiens DHCR7; Mus musculus Dhcr7; Arabidopsis thaliana DWF5]: 7-dehydrodesmosterol + NADPH = desmosterol + NADP+
   note: natural substrates
   ids: MetaCyc RXN66-27; BRENDA BS370835
- DELTA24-sterol reductase (EC 1.3.1.72) [Homo sapiens DHCR24; Mus musculus Dhcr24; Arabidopsis thaliana DIM]: desmosterol + NADPH = cholesterol + NADP+
   note: natural substrates
   ids: KEGG R01457; MetaCyc RXN66-28; BRENDA BS189401
Gene names in square brackets are Swiss-Prot proteins with that EC number.